BioModels BIOMD0000000174: Del_Conte_Zerial2008_Rab5_Rab7_cut_out_switch

Organism: Homo sapiens
Publication: PMID 18628746
Annotated as: GO:0032313

Membrane identity and GTPase cascades regulated by toggle and cut-out switches
Perla Del Conte-Zerial, Lutz Brusch, Jochen C Rink, Claudio Collinet, Yannis Kalaidzidis, Marino Zerial, and Andreas Deutsch:
Molecular Systems Biology4:206
15 July 2008,
doi:10.1038/msb.2008.45
This is the cut-out switch model for the Rab5 - Rab7 transition, also referred to as model 2 in the original publication.
This model is not completely described in all details in the publication. Thanks go to Barbara Szomolay and Lutz Brusch for finding and clarifying this. According to Dr. Brusch this model represents the mechanism identified by the qualitative analysis in the article in the scenario deemed most useful by the authors. For the time-course simulations it was necessary to add a time dependency to one of the parameters, which is only verbally described in the article.
As argued in the publication the switch between early and late endosomes can be triggered by a parameter change. While with fixed parameter values each switch just converges to one steady state from its initial conditions and stays there, endosomes should switch between two different states. These changes would in reality of course depend on many different factors, such as cargo composition and amount in the specific endosome, its location and some additional cellular control mechanisms and encompass many different parameters. To keep the model simple the authors chose to add a time dependency to only one reaction - ke in the activation of RAB5 is multiplied with a term monotonously increasing over time from 0 to 1. They also hard coded a time dependence in this term, 100 minutes, to make the switch occur after several hundred minutes. As long as this modulating term remains monotonic all resulting time courses should look similar, with the switching behavior depending on the initial conditions and whether the term is increasing or decreasing. Monotonic increase is a reasonable assumption for the described mechanism of cargo accumulation.
Not explicitly described in the article: activation of Rab5 (time) : r*ke*time/(100+time) /(1+e(kg-R)*kf) instead of r*ke/(1+e(kg-R)*kf)

Compartments: endosomal membrane (size 1) GO:0010008

Species
- Rab5-GDP: symbol r5; initial 1; CHEBI:17552; UniProt P20339 RAB5A; GO:0031225
- Rab5-GTP: symbol R5; initial 0.001; CHEBI:15996; UniProt P20339 RAB5A; GO:0031225
- Rab7-GDP: symbol r7; initial 1; CHEBI:17552; UniProt P51149 RAB7A; GO:0031225
- Rab7-GTP: symbol R7; initial 0.001; CHEBI:15996; UniProt P51149 RAB7A; GO:0031225

Reactions
1. recruitment of Rab5: (nothing) => Rab5-GDP
   rate = endosome * K1
   with K1 = 1 Mpers
   GO:0045184
2. activation of Rab5 (time): Rab5-GDP => Rab5-GTP
   modifier: Rab5-GTP
   rate = endosome * sig_act_t(r5, ke, time, kg, R5, kf)
   with ke = 0.3 persec, kg = 0.1 M, kf = 2.5 lpermole
   GO:0032858
3. extraction of Rab5: Rab5-GDP => (nothing)
   rate = endosome * extraction(kminus1, r5)
   with kminus1 = 1 persec
4. recruitment of Rab7: (nothing) => Rab7-GDP
   rate = endosome * K1
   with K1 = 0.483 Mpers
   GO:0045184
5. activation of Rab7 by GEF7: Rab7-GDP => Rab7-GTP
   modifier: Rab7-GTP
   rate = endosome * hill_act(r7, ke, R7, h, kg)
   with ke = 0.21 persec, h = 3, kg = 0.1
   GO:0017112, GO:0032858
6. activation of Rab7 by GEF5: Rab7-GDP => Rab7-GTP
   modifier: Rab5-GTP (raises the rate)
   rate = endosome * sig_act(ke, r7, kg, R5, kf)
   with ke = 0.021 persec, kg = 1 M, kf = 3 lpermole
   GO:0032858, GO:0017112
7. hydrolysis of Rab5 by Rab7: Rab5-GTP => Rab5-GDP
   modifier: Rab7-GTP (raises the rate)
   rate = endosome * sig_act(ke, R5, kg, R7, kf)
   with ke = 0.31 persec, kg = 0.3 M, kf = 3 lpermole
   GO:0003924, GO:0005097
8. extraction of rab7: Rab7-GDP => (nothing)
   rate = endosome * extraction(kminus1, r7)
   with kminus1 = 0.483 persec
9. hydrolysis of Rab5 (intr.): Rab5-GTP => Rab5-GDP
   rate = endosome * hydrolysis(kh, R5)
   with kh = 0.06 persec
   GO:0003924
10. hydrolysis of Rab7 (intr.): Rab7-GTP => Rab7-GDP
   rate = endosome * hydrolysis(kh, R7)
   with kh = 0.15 persec
   GO:0003924

Functions
- hydrolysis(kh, R) = kh * R
- sig_act(ke, r, kg, R, kf) = ke * r / (1 + exp((kg - R) * kf))
- hill_act(r, ke, R, h, kg) = r * ke * R^h / (kg + R^h)
- extraction(kminus1, r) = kminus1 * r
- sig_act_t(r, ke, t, kg, R, kf) = r * ke * t / (100 + t) / (1 + exp((kg - R) * kf))